Srsf5 (MGI:MGI:98287)
Organism: Mus musculus
Type: Gene Ontology causal activity model

Annotated activities:
- Srsf5 has RS domain binding; input Rsrc1 [PMID 15798186]
- Srsf5 acts causally upstream of or within response to wounding [PMID 9857059]